Regulon: ykkC-yxkD regulon
Species: Pseudomonas stutzeri A1501
Database: RegPrecise 3
Biological process: Multidrug resistance
Regulator family: RF00442
Regulog: ykkC-yxkD - Pseudomonadaceae
Regulator type: RNA regulatory element
Size: 5 genes in 2 operons
Method: comparative genomics reconstruction; positions are relative to the first gene's start codon

Regulated operons:
Operon uctB2
  Element: CTTCAAGGAGAACTA... at -152 (score 83.1)
  uctB2 (PST_2003): ABC transporter, periplasmic substrate-binding protein
Operon uctP-uctA-amt1-amt2
  Element: CGAAATAGCCGACTA... at -230 (score 92.4)
  uctP (PST_2011): Urea carboxylase-related ABC transporter, permease protein
  uctA (PST_2010): Urea carboxylase-related ABC transporter, ATPase protein
  amt1 (PST_2009): Urea carboxylase-related aminomethyltransferase (EC 2.1.2.10)
  amt2 (PST_2008): Urea carboxylase-related aminomethyltransferase (EC 2.1.2.10)
